EC 1.1.3.13: alcohol oxidase (BRENDA) (part 2 of 5)
Cloning in Ogataea angusta: expression of the enzyme in Saccharomyces cerevisiae results in an inactive, mislocated cytosolic enzyme, co-expression of Hansenula polymorpha pyruvate carboxylase HpPyc1p activates the enzyme but does not improve its import into the peroxisomes, sorting of the recombinant enzyme into Saccharomyces cerevisiae peroxisomes requires an alternative peroxisomal targeting signal that is only formed in case of co-expression of HpPyc1p, overview [Ozimek 2006]; rerouting of peroxisomal alcohol oxidase to the secretory pathway of Hansenula polymorpha. Using the leader sequence of the Saccharomyces cerevisiae mating factor alpha as sorting signal, alcohol oxidase is correctly sorted to the endoplasmic reticulum. The MFalpha presequence, but not the prosequence, is cleaved from the protein. Alcohol oxidase protein is present in the endoplasmic reticulum as monomers that lack FAD, and hence is enzymatically inactive. The recombinant alcohol oxidase protein is subject to gradual degradation, possibly because the protein does not fold properly. When the Saccharomyces cerevisiae invertase signal sequence is used, secretion of AO protein is observed in conjunction with bulk of the protein being localized to the ER. The amount of secreted AO protein increases with increasing copy numbers of the alcohol oxidase expression cassette integrated into the genome. The secreted alcohol oxidase protein is correctly processed and displays enzyme activity [van der Heide 2007]
Purification in Ogataea angusta: recombinant enzyme 7.7fold from overproducing Hansenula polymorpha strain C-105 by ammonium sulfate fractionation and ion exchange chromatography to homogeneity [Shleev 2006]; native enzyme to homogeneity by two different steps of anion exchange chromatography [Chung 2009]
Application in Ogataea angusta: analysis (selection procedure for isolation of the mutant forms of AOX, and their use as a suitable bioelement for biosensor technologies. The created biosensor based on mAOX (from the strain CA2) was characterised by a decreased affinity towards analyzed substrates and slightly increased Vmax. The operational stability of the mAOX-immobilised electrode is not affected and remains similar to an electrode based on the natural enzyme. The described methodology opens up the possibility for construction of biosensors appropriate for precise, rapid, and cheap analysis of target analytes, e.g. ethanol in real samples of wines, beers or fermentation cultures) [Dmytruk 2007]; analysis (an amperometric biosensor for ethanol monitoring is developed and optimised. The biosensor uses poly(neutral red), as redox mediator, which is electropolymerised on carbon film electrodes and alcohol oxidase from Hansenula polymorpha as recognition element, immobilised by cross-linking with glutaraldehyde in the presence of bovine serum albumin as carrier protein. The biosensor is used for the determination of ethanol in Portuguese red and white wines. No significant interferences were found from compounds usually present in wine) [Barsan 2008]; analysis (amperometric sensor for ethanol based on one-step electropolymerization of thionine-carbon nanofiber nanocomposite containing alcohol oxidase. The ethanol biosensor can monitor ethanol ranging from 0.002 to 0.252 mM with a detection limit of 0.0017 mM. It displays a rapid response, an expanded linear response range as well as excellent reproducibility and stability) [Wu 2007]; analysis (AOD gene and isozyme structure may be used as a basis for reclassification of the methylotrophic yeasts) [Ito 2007]; analysis (the enzyme is useful in alcohol biosensor applications) [Chung 2009]
Names used in Ogataea angusta: AOX [Shleev 2006, Dmytruk 2007]; peroxisomal alcohol oxidase [Ozimek 2006]; AlcOx [Barsan 2008]; AOd [Wu 2007, Ito 2007, Chung 2009]

Protein in Phanerodontia chrysosporium: studied in [Eriksson 1988, Nishida 1987]; aox1 (T2M2J4) [Linke 2014, Martin 2020, Tjallinks 2021, Nguyen 2018]
Natural substrates and products in Phanerodontia chrysosporium: methanol + O2 -> formaldehyde + H2O2 (key enzyme of methanol metabolism) [Eriksson 1988, Nishida 1987]
Substrates and products in Phanerodontia chrysosporium: ethanol + O2 -> acetaldehyde + H2O2 (92% of the activity with methanol) [Eriksson 1988, Nishida 1987]; methanol + O2 -> formaldehyde + H2O2 [Eriksson 1988, Nishida 1987, Nguyen 2018]; n-butanol + O2 -> n-butanal + H2O2 (10.6% of the activity with methanol) [Eriksson 1988, Nishida 1987]; n-propanol + O2 -> n-propanal + H2O2 [Eriksson 1988, Nishida 1987]; ethylene glycol + O2 -> ? (1.7% of the activity with methanol) [Nishida 1987]; ethylene glycol mono-methylether + O2 -> methoxyacetaldehyde + H2O2 (10% of the activity with methanol) [Nishida 1987]; isopropanol + O2 -> 2-propanone + H2O2 [Nishida 1987]; 1-propanol + O2 -> n-propanal + H2O2 (27% activity compared to methanol) [Linke 2014]; ethanol + O2 -> acetaldehyde + H2O2 (60% activity compared to methanol) [Linke 2014]; glycerol + O2 -> glyceraldehyde + H2O2 (17% activity compared to methanol) [Linke 2014]; methanol + O2 -> formaldehyde + H2O2 (100% activity) [Linke 2014]; n-pentanol + O2 -> n-pentanal + H2O2 (13% activity compared to methanol) [Linke 2014]; 2 5-aminopentan-1-ol + O2 -> 5-(piperidin-2-yl)-2,3,4,5-tetrahydropyridine + H2O2 [Martin 2020]; 2,2'-sulfanediyldi(ethan-1-ol) + O2 -> [(2-hydroxyethyl)sulfanyl]acetic acid + H2O2 [Martin 2020]; 2,2'-[ethane-1,2-diylbis(oxy)]di(ethan-1-ol) + O2 -> [2-(2-oxoethoxy)ethoxy]acetic acid + H2O2 [Martin 2020]; butane-1,4-diol + O2 -> oxolan-2-one + H2O2 [Martin 2020]; diethylene glycol + 2 O2 -> 2-(2-hydroxyethoxy)acetic acid + H2O2 [Martin 2020]; hexan-1-ol + O2 -> hexanoic acid + H2O2 [Martin 2020]; hexane-1,6-diol + O2 -> 6-oxohexanoic acid + cyclopent-1-ene-1-carbaldehyde + H2O2 [Martin 2020]; alcohol oxidase facilitates double and triple oxidations for a range of aliphatic diols. Depending on the diol substrate, the reaction results in formation of either lactones or hydroxy acids [Martin 2020]; octane-1,8-diol + O2 -> 6-oxooctanoic acid + H2O2 [Martin 2020]; pentane-1,4-diol + O2 -> 5-methyloxolan-2-one + H2O2 [Martin 2020]; pentane-1,5-diol + O2 -> 5-hydroxypentanoic acid + H2O2 [Martin 2020]; enzyme additionally acts on secondary alcohols, reaction of EC 1.1.3.18. By selective oxidation of the (S)-alcohols, the (R)-alcohols can be obtained in high enantiopurity [Tjallinks 2021]; (R)-1,2-propanediol + O2 -> ? + H2O2 [Nguyen 2018]; 1-propanol + O2 -> propanal + H2O2 [Nguyen 2018]; ethanol + O2 -> acetaldehyde + H2O2 [Nguyen 2018]; poor substrate: glycerol [Nguyen 2018]
Cofactors in Phanerodontia chrysosporium: FAD (5.62 mol per mol enzyme) [Eriksson 1988, Nishida 1987]; FAD [Nguyen 2018]
KM in Phanerodontia chrysosporium: 0.785 mM for methanol [Nishida 1987]; 1.97 mM for ethanol [Nishida 1987]; 13.8 mM for n-Propanol [Nishida 1987]; 35.9 mM for n-butanol [Nishida 1987]; 1.9 mM for glycerol (at pH 9.0 and 50°C) [Linke 2014]; 10.9 mM for n-Pentanol (at pH 9.0 and 50°C) [Linke 2014]; 22.5 mM for ethanol (at pH 9.0 and 50°C) [Linke 2014]; 36.6 mM for methanol (at pH 9.0 and 50°C) [Linke 2014]; 42.7 mM for 1-propanol (at pH 9.0 and 50°C) [Linke 2014]; 3 mM for hexan-1-ol (pH 7.5, temperature not specified in the publication) [Martin 2020]; 12.3 mM for diethylene glycol (pH 7.5, temperature not specified in the publication) [Martin 2020]; 12.9 mM for hexane-1,6-diol (pH 7.5, temperature not specified in the publication) [Martin 2020]; 52.6 mM for pentane-1,4-diol (pH 7.5, temperature not specified in the publication) [Martin 2020]; 69.6 mM for pentane-1,5-diol (pH 7.5, temperature not specified in the publication) [Martin 2020]; 119 mM for 2,2'-sulfanediyldi(ethan-1-ol) (pH 7.5, temperature not specified in the publication) [Martin 2020]; 198 mM for Butane-1,4-diol (pH 7.5, temperature not specified in the publication) [Martin 2020]; 1 mM for ethanol (mutant F101S, pH 7.5, 23°C) [Nguyen 2018]; 1 mM for ethanol (mutant M103S, pH 7.5, 23°C) [Nguyen 2018]; 2 mM for methanol (wild-type, pH 7.5, 23°C) [Nguyen 2018]; 2 mM for methanol (mutant F101S, pH 7.5, 23°C) [Nguyen 2018]; 2 mM for methanol (mutant M103S, pH 7.5, 23°C) [Nguyen 2018]; 2 mM for 1-propanol (mutant M103S, pH 7.5, 23°C) [Nguyen 2018]; 4 mM for 1-propanol (mutant F101S, pH 7.5, 23°C) [Nguyen 2018]; 11 mM for ethanol (mutant F101N, pH 7.5, 23°C) [Nguyen 2018]; 11 mM for 1-propanol (mutant F101N, pH 7.5, 23°C) [Nguyen 2018]; 14 mM for methanol (mutant F101N, pH 7.5, 23°C) [Nguyen 2018]; 15 mM for ethanol (wild-type, pH 7.5, 23°C) [Nguyen 2018]; 45 mM for 1-propanol (wild-type, pH 7.5, 23°C) [Nguyen 2018]; 110 mM for (R)-1,2-Propanediol (mutant F101S, pH 7.5, 23°C) [Nguyen 2018]; 110 mM for (R)-1,2-Propanediol (mutant M103S, pH 7.5, 23°C) [Nguyen 2018]; 1200 mM for (R)-1,2-Propanediol (mutant F101N, pH 7.5, 23°C) [Nguyen 2018]; 1600 mM for (R)-1,2-Propanediol (wild-type, pH 7.5, 23°C) [Nguyen 2018]
kcat in Phanerodontia chrysosporium: 0.56 s-1 for hexan-1-ol (pH 7.5, temperature not specified in the publication) [Martin 2020]; 0.73 s-1 for diethylene glycol (pH 7.5, temperature not specified in the publication) [Martin 2020]; 1.28 s-1 for pentane-1,4-diol (pH 7.5, temperature not specified in the publication) [Martin 2020]; 3.48 s-1 for pentane-1,5-diol (pH 7.5, temperature not specified in the publication) [Martin 2020]; 3.56 s-1 for 2,2'-sulfanediyldi(ethan-1-ol) (pH 7.5, temperature not specified in the publication) [Martin 2020]; 4.07 s-1 for hexane-1,6-diol (pH 7.5, temperature not specified in the publication) [Martin 2020]; 6.74 s-1 for Butane-1,4-diol (pH 7.5, temperature not specified in the publication) [Martin 2020]; 0.4 s-1 for (R)-1,2-Propanediol (mutant M103S, pH 7.5, 23°C) [Nguyen 2018]; 1 s-1 for ethanol (mutant M103S, pH 7.5, 23°C) [Nguyen 2018]; 1 s-1 for methanol (mutant M103S, pH 7.5, 23°C) [Nguyen 2018]; 1 s-1 for 1-propanol (mutant M103S, pH 7.5, 23°C) [Nguyen 2018]; 4 s-1 for methanol (mutant F101S, pH 7.5, 23°C) [Nguyen 2018]; 4 s-1 for (R)-1,2-Propanediol (mutant F101S, pH 7.5, 23°C) [Nguyen 2018]; 5 s-1 for (R)-1,2-Propanediol (wild-type, pH 7.5, 23°C) [Nguyen 2018]; 5 s-1 for ethanol (mutant F101S, pH 7.5, 23°C) [Nguyen 2018]; 7 s-1 for 1-propanol (mutant F101S, pH 7.5, 23°C) [Nguyen 2018]; 10 s-1 for ethanol (mutant F101N, pH 7.5, 23°C) [Nguyen 2018]; 10 s-1 for methanol (mutant F101N, pH 7.5, 23°C) [Nguyen 2018]; 11 s-1 for 1-propanol (wild-type, pH 7.5, 23°C) [Nguyen 2018]; 12 s-1 for 1-propanol (mutant F101N, pH 7.5, 23°C) [Nguyen 2018]; 13 s-1 for (R)-1,2-Propanediol (mutant F101N, pH 7.5, 23°C) [Nguyen 2018]; 18 s-1 for methanol (wild-type, pH 7.5, 23°C) [Nguyen 2018]; 19 s-1 for ethanol (wild-type, pH 7.5, 23°C) [Nguyen 2018]
kcat/KM in Phanerodontia chrysosporium: 0.024 mM-1 s-1 for pentane-1,4-diol (pH 7.5, temperature not specified in the publication) [Martin 2020]; 0.03 mM-1 s-1 for 2,2'-sulfanediyldi(ethan-1-ol) (pH 7.5, temperature not specified in the publication) [Martin 2020]; 0.034 mM-1 s-1 for Butane-1,4-diol (pH 7.5, temperature not specified in the publication) [Martin 2020]; 0.05 mM-1 s-1 for pentane-1,5-diol (pH 7.5, temperature not specified in the publication) [Martin 2020]; 0.316 mM-1 s-1 for hexane-1,6-diol (pH 7.5, temperature not specified in the publication) [Martin 2020]; 0.003 mM-1 s-1 for (R)-1,2-Propanediol (wild-type, pH 7.5, 23°C) [Nguyen 2018]; 0.004 mM-1 s-1 for (R)-1,2-Propanediol (mutant M103S, pH 7.5, 23°C) [Nguyen 2018]; 0.011 mM-1 s-1 for (R)-1,2-Propanediol (mutant F101N, pH 7.5, 23°C) [Nguyen 2018]; 0.036 mM-1 s-1 for (R)-1,2-Propanediol (mutant F101S, pH 7.5, 23°C) [Nguyen 2018]; 0.24 mM-1 s-1 for 1-propanol (wild-type, pH 7.5, 23°C) [Nguyen 2018]; 0.5 mM-1 s-1 for methanol (mutant M103S, pH 7.5, 23°C) [Nguyen 2018]; 0.5 mM-1 s-1 for 1-propanol (mutant M103S, pH 7.5, 23°C) [Nguyen 2018]; 0.71 mM-1 s-1 for methanol (mutant F101N, pH 7.5, 23°C) [Nguyen 2018]; 0.91 mM-1 s-1 for ethanol (mutant F101N, pH 7.5, 23°C) [Nguyen 2018]; 1 mM-1 s-1 for ethanol (mutant M103S, pH 7.5, 23°C) [Nguyen 2018]; 1.1 mM-1 s-1 for 1-propanol (mutant F101N, pH 7.5, 23°C) [Nguyen 2018]; 1.3 mM-1 s-1 for ethanol (wild-type, pH 7.5, 23°C) [Nguyen 2018]; 1.8 mM-1 s-1 for 1-propanol (mutant F101S, pH 7.5, 23°C) [Nguyen 2018]; 2 mM-1 s-1 for methanol (mutant F101S, pH 7.5, 23°C) [Nguyen 2018]; 5 mM-1 s-1 for ethanol (mutant F101S, pH 7.5, 23°C) [Nguyen 2018]; 9 mM-1 s-1 for methanol (wild-type, pH 7.5, 23°C) [Nguyen 2018]
Specific activity in Phanerodontia chrysosporium: 17.3 µmol/min/mg [Eriksson 1988]; 16.5 µmol/min/mg [Nishida 1987]
Source tissue in Phanerodontia chrysosporium: mycelium [Eriksson 1988, Nishida 1987, Linke 2014]; culture condition:lactate-grown cell [Linke 2014]
Variants in Phanerodontia chrysosporium: F101N (with enlarged catalytic cavity, increase in activity with substrates 1-propanol, glycerol, (R)-1,2-propanediol) [Nguyen 2018]; F101S (with enlarged catalytic cavity, retains a high degree of thermostability) [Nguyen 2018]; M103S (with enlarged catalytic cavity, increase in activity with substrates 1-propanol, glycerol, (R)-1,2-propanediol) [Nguyen 2018]
Subunits in Phanerodontia chrysosporium: tetramer (4 * 75000, SDS-PAGE) [Eriksson 1988]; tetramer [Nishida 1987]; homodimer (2 * 75000, SDS-PAGE) [Linke 2014]
Molecular weight in Phanerodontia chrysosporium: 75000 Da (4 * 75000, SDS-PAGE) [Eriksson 1988]; 310000 Da (gel filtration) [Eriksson 1988, Nishida 1987]; 75000 Da (2 * 75000, SDS-PAGE) [Linke 2014]
pH optimum in Phanerodontia chrysosporium: 6-10.5 [Eriksson 1988, Nishida 1987]; 9 [Linke 2014, Nguyen 2018]
pH range in Phanerodontia chrysosporium: 5.5-11 (pH 5.5: 6% of maximal activity, pH 11.0: 12% of maximal activity) [Nishida 1987]; 7-10 (more than 60% activity between pH 7.0 and 10.0) [Linke 2014]; 7-10 (more than 75% of maximum activity) [Nguyen 2018]
Temperature optimum in Phanerodontia chrysosporium: 50 °C [Linke 2014]
pI in Phanerodontia chrysosporium: 5.4 (isoelectric focusing) [Linke 2014]
Thermal stability in Phanerodontia chrysosporium: 30 °C (15 min, about 30% loss of activity) [Nishida 1987]; 40 °C (15 min, about 85% loss of activity) [Nishida 1987]; 50 °C (15 min, complete inactivation) [Nishida 1987]; 51 °C (melting temperature of mutant F101S, 5 mM phoshate buffer pH 7.5) [Nguyen 2018]; 52 °C (melting temperature of mutant F101N, 5 mM phoshate buffer pH 7.5) [Nguyen 2018]; 58 °C (melting temperature of wild-type, 5 mM phoshate buffer pH 7.5) [Nguyen 2018]
Crystal structure in Phanerodontia chrysosporium: structure to 2.6 A resolution. The catalytic center is a solvent-inaccessible cavity located at the re side of the flavin cofactor. Its small size explains the observed preference for methanol and ethanol as best substrates [Nguyen 2018]
Cloning in Phanerodontia chrysosporium: expression in Escherichia coli [Nguyen 2018]
Purification in Phanerodontia chrysosporium: Superdex 75 gel filtration [Linke 2014]
Names used in Phanerodontia chrysosporium: AOX [Linke 2014]

Protein in Aspergillus terreus: studied in [Kumar 2006, Kumar 2009, Virk 2013]; MTCC 6324 [Kumar 2008]
Natural substrates and products in Aspergillus terreus: ethanol + O2 -> acetaldehyde + H2O2 (very low activity in cells grown on n-hexadecane) [Kumar 2006]; methanol + O2 -> formaldehyde + H2O2 (very low activity in cells grown on n-hexadecane) [Kumar 2006]; n-butanol + O2 -> butanaldehyde + H2O2 [Kumar 2006]; n-heptanol + O2 -> heptanaldehyde + H2O2 [Kumar 2006]; n-octanol + O2 -> octanaldehyde + H2O2 [Kumar 2006]
Substrates and products in Aspergillus terreus: ethanol + O2 -> acetaldehyde + H2O2 [Kumar 2006]; methanol + O2 -> formaldehyde + H2O2 [Kumar 2006, Virk 2013]; substrate specificity dependent on growth substrate, overview [Kumar 2006]; (R)-2-octanol + O2 -> 2-octanone + H2O2 [Kumar 2008]; n-dodecanol + O2 -> n-dodecanal + H2O2 [Kumar 2008, Kumar 2009]; n-heptanol + O2 -> n-heptanal + H2O2 (substrates with highest affinity) [Kumar 2008]; phenyl-3-propanol + O2 -> 3-phenylpropanal [Kumar 2008]; (R)-2-octanol + O2 -> octan-2-one + H2O2 [Kumar 2009]; 3-phenylpropan-1-ol + O2 -> 3-phenylpropanal + H2O2 [Kumar 2009]; substrate specificity of native, intermediate dissociated protein and re-associated protein, overview [Kumar 2009]; n-heptanol + O2 -> n-heptanal + H2O2 [Kumar 2009]; 1-undecanol + O2 -> undecanal + H2O2 [Virk 2013]; 2-dodecanol + O2 -> dodecan-2-one + H2O2 [Virk 2013]; butan-1-ol + O2 -> n-butanal + H2O2 [Virk 2013]; n-heptanol + O2 -> heptanal + H2O2 [Virk 2013]; R-(2)-octanol + O2 -> octan-2-one + H2O2 [Virk 2013]
Cofactors in Aspergillus terreus: FAD (bound) [Kumar 2006]; FAD (flavin is non-covalently but avidly associated. Peptide mass fingerprinting studies show the presence of two FAD binding domains in 63 kDa protein) [Kumar 2008]; FAD (essential) [Kumar 2009]
Metals and ions in Aspergillus terreus: MgCl2 (1 mM, increases the enzyme activity to nearly 50% for both short chain-, and long chain alcohol substrates) [Kumar 2008]
Activators (+) in Aspergillus terreus: Ferrocene (1 mM, increases the alcohol oxidase activity only for the short chain alcohol substrate to 47% of the original activity) [Kumar 2008]
Inhibitors (-) in Aspergillus terreus: 1,12-dichlorododecane [Kumar 2008]; 2-mercaptoethanol [Kumar 2008]; AgNO3 (1 mM, complete loss of activity) [Kumar 2008]; PCMB (5 mM, complete loss of activity) [Kumar 2008]; Tetraethylthiuram disulfide (5 mM, more than 70% loss of activity) [Kumar 2008]; DMSO (complete inhibition by 50% DMSO) [Kumar 2009]; no inhibition by ethylene glycol, even at high concentrations [Kumar 2009]
Ki in Aspergillus terreus: 0.000014 mM for 2-mercaptoethanol (substrate: R-(-)-2-octanol) [Kumar 2008]; 0.00063 mM for 2-mercaptoethanol (substrate: n-dodecanol) [Kumar 2008]; 0.00157 mM for 2-mercaptoethanol (substrate: n-heptanol) [Kumar 2008]; 0.00246 mM for 1,12-dichlorododecane (substrate: n-dodecanal) [Kumar 2008]; 0.00362 mM for 2-mercaptoethanol (substrate: phenyl-3-propanol) [Kumar 2008]
KM in Aspergillus terreus: 0.005 mM for n-Heptanol (pH 8.5, 30°C, SCAO) [Kumar 2006]; 0.028 mM for n-butanol (pH 8.5, 30°C, SCAO) [Kumar 2006]; 0.05 mM for n-Octanol (pH 8.5, 30°C, SCAO) [Kumar 2006]; 0.498 mM for n-Heptanol [Kumar 2008]; 1.86 mM for n-dodecanol [Kumar 2008]; 2.3 mM for phenyl-3-propanol [Kumar 2008]; 18.3 mM for (R)-2-octanol [Kumar 2008]
kcat in Aspergillus terreus: 270 s-1 for n-Heptanol [Kumar 2008]
Specific activity in Aspergillus terreus: substrate specificity of native, intermediate dissociated protein, and re-associated protein, overview. The re-associated enzyme protein shows poor activity with substrate (R)-2-octanol [Kumar 2009]; 37 µmol/min/mg (native intermediate dissociated enzyme protein, substrate (R)-2-octanol) [Kumar 2009]; 42 µmol/min/mg (re-associated enzyme protein, substrate n-dodecanol) [Kumar 2009]; 45 µmol/min/mg (re-associated enzyme protein, substrate phenyl-3-propanol) [Kumar 2009]; 49 µmol/min/mg (native intermediate dissociated enzyme protein, substrate n-dodecanol) [Kumar 2009]; 62 µmol/min/mg (native enzyme, substrate n-dodecanol) [Kumar 2009]; 63 µmol/min/mg (native enzyme, substrate (R)-2-octanol) [Kumar 2009]; 96 µmol/min/mg (re-associated enzyme protein, substrate n-heptanol) [Kumar 2009]; 183 µmol/min/mg (native intermediate dissociated enzyme protein, substrate phenyl-3-propanol) [Kumar 2009]; 190 µmol/min/mg (native intermediate dissociated enzyme protein, substrate n-heptanol) [Kumar 2009]; 250 µmol/min/mg (native enzyme, substrate phenyl-3-propanol) [Kumar 2009]; 305 µmol/min/mg (native enzyme, substrate n-heptanol) [Kumar 2009]
Localisation in Aspergillus terreus: microsome [Kumar 2006, Kumar 2008, Kumar 2009]; membrane [Kumar 2008, Kumar 2009]
Source tissue in Aspergillus terreus: culture condition:n-hexadecane-grown cell [Kumar 2006]; culture condition:n-hexadecane grown-cell [Kumar 2008]
Post-translational modification in Aspergillus terreus: lipoprotein (presence of oleic acid and palmitic acid at a ratio of 2:1 in the purified protein. This lipoidic nature of the protein particles is correlated to the high aggregating property) [Kumar 2008]
Subunits in Aspergillus terreus: x * 85000 + x * 63000 + x * 43000 + x * 27000 + x * 13000, SDS-PAGE [Kumar 2008]; multimer (the enzyme is composed of several subunits of of 85, 63, 43, 27 and 13 kDa, the 27 kDa subunit is degraded to 25 kDa, overview) [Kumar 2009]
Molecular weight in Aspergillus terreus: 272000 Da (above, native PAGE) [Kumar 2006]; 13000 Da (x * 85000 + x * 63000 + x * 43000 + x * 27000 + x * 13000, SDS-PAGE) [Kumar 2008]; 27000 Da (x * 85000 + x * 63000 + x * 43000 + x * 27000 + x * 13000, SDS-PAGE) [Kumar 2008]; 43000 Da (x * 85000 + x * 63000 + x * 43000 + x * 27000 + x * 13000, SDS-PAGE) [Kumar 2008]; 63000 Da (x * 85000 + x * 63000 + x * 43000 + x * 27000 + x * 13000, SDS-PAGE) [Kumar 2008]; 85000 Da (x * 85000 + x * 63000 + x * 43000 + x * 27000 + x * 13000, SDS-PAGE) [Kumar 2008]; 269000 Da (non-denaturing PAGE) [Kumar 2008]; 269000 Da (native enzyme, gel filtration) [Kumar 2009]
pH optimum in Aspergillus terreus: 8.5 [Kumar 2006]
Temperature optimum in Aspergillus terreus: 30 °C [Kumar 2006]; 30 °C (assay at) [Kumar 2009]
pI in Aspergillus terreus: 8.3-8.5 (isoelectric focusing, pH-range: 3-10) [Kumar 2008]
pH stability in Aspergillus terreus: 6-9 (stable at pH 9.0, loss of 60% activity at pH 6.0, the activity is drastically reduced at below neutral pH and above pH 9.0, overview) [Kumar 2006]; 9 (3 h, 5% loss of activity) [Kumar 2008]
Thermal stability in Aspergillus terreus: 4 °C (24 h, loss of only 5% of activity) [Kumar 2006]; 30 °C (the enzyme is highly temperature-sensitive, loss of 20% activity within 100 min) [Kumar 2006]; 35 °C (30 min, loss of 50% activity, inactivation after 100 min) [Kumar 2006]; 40 °C (inactivation after 30 min) [Kumar 2006]; 4 °C (1 month, more than 50% of the activity is retained) [Kumar 2008]; 32 °C (2 h, 80% loss of activity) [Kumar 2008]; 30 °C (the half-life of the encapsulated enzyme (about 59.4 h) is 20fold higher than the free enzyme (about 3 h) at 30°C) [Virk 2013]
Storage in Aspergillus terreus: 4°C, purified enzyme, 24 h, loss of only 5% of activity [Kumar 2006]; 4°C, 1 month, more than 50% of the activity is retained [Kumar 2008]
Purification in Aspergillus terreus: native enzyme to homogeneity [Kumar 2006]; native enzyme by microsomal membrane preparation by differential centrifugation. The enzyme is solubilized from the microsomal membrane using 0.5% (v/v) 3-[(3-cholamidopropyl) dimethyl ammonio] propane-1-sulfonic acid, i.e. CHAPS, and further purified by ammonium sulfate fractionation followed by anion exchange chromatography [Kumar 2009]; ammonium sulfate precipitation [Virk 2013]
Renaturation in Aspergillus terreus: enzyme dissociation by 2 M KBr in 0.25 M potassium phosphate, pH 7.5, 0.3 mM EDTA, 5 mM 2-mercaptoethanol and 20% glycerol, for 4 days at 4°C. The inactive dissociated enzyme protein is renaturated, but still catalytically inactive, by assembly after removal of 2-mercaptoethanol and incubation with cofactor FAD. The enzyme activity is regained by incubation with the substrate. The dissociation process traverses through two FAD-associated intermediate proteins, one of whhich shows the enzyme activity. The catalytic reactivation is a slow process. Dynamic light scattering analysis, overview. DMSO and ethylene glycol are ineffective in dissociating this alcohol oxidase [Kumar 2009]
Names used in Aspergillus terreus: ethanol oxidase [Kumar 2006]; methanol oxidase [Kumar 2006]; SCAO [Kumar 2006]; short chain alcohol oxidase [Kumar 2006]; broad substrate specific alcohol oxidase [Kumar 2008]; AOX [Virk 2013]

Protein in [Candida] boidinii: studied in [Nichols 1980, Sahm 1982, Geissler 1986, Bystryck 1991, Cromartie 1981, Cromartie 1982, Aggelis 1999, Lopez-Gallego 2007]; gene AOD1 [Ozimek 2005]; AOD1 (Q00922), aox (Q5S057), aox (Q5S058) (aox (Q5S057): fragment) [Ito 2007]; AOD1 (Q00922) [Khan 2017]
Natural substrates and products in [Candida] boidinii: methanol + O2 -> formaldehyde + H2O2 (key enzyme of methanol metabolism) [Nichols 1980, Sahm 1982]; methanol + O2 -> formaldehyde + H2O2 [Ozimek 2005]; the enzyme is the key enzyme of methanol metabolism in methylotrophic yeast species, overview [Ozimek 2005]; AOD isozymes and second AOD genes distribute widely in several methylotrophic yeasts in the natural environment, and second AOD genes may have evolved as methylotrophic genes that can adapt to the environmental conditions of higher methanol concentrations [Ito 2007]
Substrates and products in [Candida] boidinii: 1,4-butynediol + O2 -> 4-hydroxy-2-butyn-1-al + H2O2 (oxidized to mechanism-based irreversible inactivator: 4-hydroxy-2-butynal; product: mechanism-based inhibitor) [Nichols 1980]; 2-propyn-1-ol + O2 -> propyn-1-al + H2O2 (oxidized to mechanism-based irreversible inactivator: propynal; product: mechanism-based inhibitor) [Nichols 1980]; methanol + O2 -> formaldehyde + H2O2 [Nichols 1980, Sahm 1982, Geissler 1986, Bystryck 1991, Cromartie 1981, Cromartie 1982, Aggelis 1999]; 2-buten-1-ol + O2 -> 2-buten-1-al + H2O2 [Sahm 1982]; 2-propen-1-ol + O2 -> 2-propen-1-al + H2O2 [Sahm 1982]; chloroethanol + O2 -> chloroethanal + H2O2 [Sahm 1982]; ethanol + O2 -> acetaldehyde + H2O2 [Sahm 1982]; formaldehyde + O2 -> formate + H2O2 [Sahm 1982, Bystryck 1991]; n-butanol + O2 -> n-butanal + H2O2 [Sahm 1982]; n-propanol + O2 -> n-propanal + H2O2 [Sahm 1982]; 2-propyn-1-ol and methylene cyclopropyl alcohol are not suicide substrates [Geissler 1986]
Cofactors in [Candida] boidinii: FAD [Nichols 1980, Geissler 1986, Bystryck 1991, Khan 2017]; FAD (1 mol FAD per mol of subunit) [Sahm 1982]; FAD (one prosthetic group per subunit, a flavoprotein) [Ozimek 2005]
Metals and ions in [Candida] boidinii: no metal requirement [Sahm 1982]
Inhibitors (-) in [Candida] boidinii: 1,4-butynediol [Nichols 1980]; 4-Hydroxy-2-butynal (irreversible) [Nichols 1980]; Propynal [Nichols 1980]; Cu2+ (1 mM, 95% inhibition) [Sahm 1982]; PCMB (1 mM, complete inhibition) [Sahm 1982]; H2O2 (methanol or catalase partially protects) [Geissler 1986]; 2-propin-1-ol and methylenecyclopropyl alcohol are not suicide substrates [Geissler 1986]; Ag+ [Cromartie 1981]; Cu2+ (reversible by EDTA) [Cromartie 1981]; diethyldicarbonate [Cromartie 1981]; Hg2+ (reversible by mercaptoethanol) [Cromartie 1981]; iodoacetate (time-dependent inactivation, reversible on removal of excess inhibitor) [Cromartie 1981]; PCMB (t1/2: 11 min, beta-mercaptoacetic acid restores activity, substrates or products slow the inactivation rate) [Cromartie 1981]; Sodium acetate [Cromartie 1981]; Cyclopropanone (0.05 mM, pH 7.5, 20°C, pseudo-first order loss of enzymatic activity, t1/2: 39 min, no reversal by removal of the inhibitor, rate of inactivation is reduced in the presence of substrate, product, or glutathione, inactivation is completely prevented by reduction of the FAD coenzyme prior to addition of the inactivator) [Cromartie 1982]; carbonyl cyanide m-chlorophenyl hydrazone (competitive with respect to FAD) [Khan 2017]; dinitrophenol (competitive with respect to FAD) [Khan 2017]
Ki in [Candida] boidinii: 0.42 mM for 4-Hydroxy-2-butynal [Nichols 1980]
KM in [Candida] boidinii: 0.44 mM for 4-Hydroxy-2-butynal [Nichols 1980]; 3 mM for methanol [Nichols 1980]; 10 mM for 2-propin-1-ol [Nichols 1980]; 36 mM for 1,4-butynediol [Nichols 1980]
Specific activity in [Candida] boidinii: 10.94 µmol/min/mg [Sahm 1982]
Localisation in [Candida] boidinii: microbody [Sahm 1982]; peroxisome [Bystryck 1991, Ozimek 2005]
Source tissue in [Candida] boidinii: methanol-limited continous culture, activity of methanol oxidase increases in the cell free extract with the decrease of the dilution rate from 0.144 per h to 0.019 per h [Aggelis 1999]; schematic overview of the biosynthetic pathway of the enzyme [Ozimek 2005]
Subunits in [Candida] boidinii: octamer (8 * 74000, SDS-PAGE) [Sahm 1982]; octamer [Ozimek 2005]; x * 74000, calculated from sequence [Khan 2017]
Molecular weight in [Candida] boidinii: 74000 Da (8 * 74000, SDS-PAGE) [Sahm 1982]; 600000 Da (equilibrium sedimentation) [Sahm 1982]; 600000 Da (about) [Ozimek 2005]
pH optimum in [Candida] boidinii: 7.5-9.5 [Sahm 1982]
Temperature optimum in [Candida] boidinii: 30 °C [Sahm 1982]
pH stability in [Candida] boidinii: 7-10 (stable) [Sahm 1982]; 6.5-8.5 (stable) [Cromartie 1981]
Thermal stability in [Candida] boidinii: 45 °C (pH 7, 10 mM sodium phosphate, 1 h, 90% loss of activity) [Lopez-Gallego 2007]
Stability in [Candida] boidinii: 0°C, stable in 2% v/v acetonitrile up to 2 h [Cromartie 1981]
Storage in [Candida] boidinii: -20°C, stable [Sahm 1982]; 0°C, stable at pH 6.5-8.5 [Cromartie 1981]
Organic solvents in [Candida] boidinii: acetonitrile (2% v/v, up to 2 h stable at 0°C) [Cromartie 1981]
Crystal structure in [Candida] boidinii: modeling of structure, interaction with selective proton ionophores carbonyl cyanide m-chlorophenyl hydrazone and dinitrophenol and comparison with Pleurotus eryingii aryl oxidase. The modeled structures exhibit high similarity with respect to the FAD binding sites. The adenosine part of FAD is deeply buried inside AOX while the isoalloxazine ring sticks to the surface [Khan 2017]
Application in [Candida] boidinii: analysis (AOD gene and isozyme structure may be used as a basis for reclassification of the methylotrophic yeasts) [Ito 2007]
Names used in [Candida] boidinii: AOd [Ito 2007]; AOD1 [Khan 2017]

References:
[Nichols 1980] Nichols, C.S.; Cromartie, T.H. Irreversible inactivation of the flavoenzyme alcohol, oxidase with acetylenic alcohols (1980), Biochem. Biophys. Res. Commun., 97, 216-221.
[Sahm 1982] Sahm, H.; Schuette, H.; Kula, M.R. Alcohol oxidase from Candida boidinii (1982), Methods Enzymol., 89, 424-428.
[Geissler 1986] Geissler, J.; Ghisla, S.; Kroneck, P.M.H. Flavin-dependent alcohol oxidase from yeast. Studies on the catalytic mechanism and inactivation during turnover (1986), Eur. J. Biochem., 160, 93-100.
[Bystryck 1991] Bystryck, L.V.; Dijkhuizen, L.; Harder, W. Modification of flavin adenine dinucleotide in alcohol oxidase of the yeast Hansenula polymorpha (1991), J. Gen. Microbiol., 137, 2381-2386.
[Cromartie 1981] Cromartie, T.H. Sulfhydryl and histidinyl residues in the flavoenzyme alcohol oxidase from Candida boidinii (1981), Biochemistry, 20, 5416-5423.
[Cromartie 1982] Cromartie, T.H. Irreversible inactivation of the flavoenzyme alcohol oxidase by cyclopropanone (1982), Biochem. Biophys. Res. Commun., 105, 785-790.
[Eriksson 1988] Eriksson, K.E.; Nishida, A. Methanol oxidase of Phanerochaete chrysosporium (1988), Methods Enzymol., 161, 322-326.
[Nishida 1987] Nishida, A.; Eriksson, K.E. Formation, purification, and partial characterization of methanol oxidase, a H2O2-producing enzyme in Phanerochaete chrysosporium (1987), Biotechnol. Appl. Biochem., 9, 325-338.
[Aggelis 1999] Aggelis, G.; Fakas, S.; Melissis, S.; Clonis, Y.D. Growth of Candida boidinii in a methanol-limited continuous culture and the formation of methanol-degrading enzymes (1999), J. Biotechnol., 72, 127-139.
[Kumar 2006] Kumar, A.K.; Goswami, P. Functional characterization of alcohol oxidases from Aspergillus terreus MTCC 6324 (2006), Appl. Microbiol. Biotechnol., 72, 906-911.
[Shleev 2006] Shleev, S.V.; Shumakovich, G.P.; Nikitina, O.V.; Morozova, O.V.; Pavlishko, H.M.; Gayda, G.Z.; Gonchar, M.V. Purification and characterization of alcohol oxidase from a genetically constructed over-producing strain of the methylotrophic yeast Hansenula polymorpha (2006), Biochemistry (Moscow), 71, 245-250.
[Ozimek 2006] Ozimek, P.; Koetter, P.; Veenhuis, M.; van der Klei, I.J. Hansenula polymorpha and Saccharomyces cerevisiae Pex5ps recognize different, independent peroxisomal targeting signals in alcohol oxidase (2006), FEBS Lett., 580, 46-50.
[Ozimek 2005] Ozimek, P.; Veenhuis, M.; van der Klei, I.J. Alcohol oxidase: a complex peroxisomal, oligomeric flavoprotein (2005), FEMS Yeast Res., 5, 975-983.
[Kumar 2008] Kumar, A.K.; Goswami, P. Purification and properties of a novel broad substrate specific alcohol oxidase from Aspergillus terreus MTCC 6324 (2008), Biochim. Biophys. Acta, 1784, 1552-1559.
[Dmytruk 2007] Dmytruk, K.V.; Smutok, O.V.; Ryabova, O.B.; Gayda, G.Z.; Sibirny, V.A.; Schuhmann, W.; Gonchar, M.V.; Sibirny, A.A. Isolation and characterization of mutated alcohol oxidases from the yeast Hansenula polymorpha with decreased affinity toward substrates and their use as selective elements of an amperometric biosensor (2007), BMC Biotechnol., 7, 33.
[Lopez-Gallego 2007] Lopez-Gallego, F.; Betancor, L.; Hidalgo, A.; Dellamora-Ortiz, G.; Mateo, C.; Fernandez-Lafuente, R.; Guisan, J.M. Stabilization of different alcohol oxidases via immobilization and post immobilization techniques (2007), Enzyme Microb. Technol., 40, 278-284.
[van der Heide 2007] van der Heide, M.; Leao, A.N.; Van der Klei, I.J.; Veenhuis, M. Redirection of peroxisomal alcohol oxidase of Hansenula polymorpha to the secretory pathway (2007), FEMS Yeast Res., 7, 1093-1102.
[Barsan 2008] Barsan, M.M.; Brett, C.M. An alcohol oxidase biosensor using PNR redox mediator at carbon film electrodes (2008), Talanta, 74, 1505-1510.
[Wu 2007] Wu, L.; McIntosh, M.; Zhang, X.; Ju, H. Amperometric sensor for ethanol based on one-step electropolymerization of thionine-carbon nanofiber nanocomposite containing alcohol oxidase (2007), Talanta, 74, 387-392.
[Ito 2007] Ito, T.; Fujimura, S.; Uchino, M.; Tanaka, N.; Matsufuji, Y.; Miyaji, T.; Takano, K.; Nakagawa, T.; Tomizuka, N. Distribution, diversity and regulation of alcohol oxidase isozymes, and phylogenetic relationships of methylotrophic yeasts (2007), Yeast, 24, 523-532.
[Chung 2009] Chung, H.; Cho, H.; Kong, K. Immobilization of Hansenula polymorpha alcohol oxidase for alcohol biosensor applications (2009), Bull. Korean Chem. Soc., 30, 57-60.
[Kumar 2009] Kumar, A.K.; Goswami, P. Dissociation and reconstitution studies of a broad substrate specific multimeric alcohol oxidase protein produced by Aspergillus terreus (2009), J. Biochem., 145, 259-265.
[Linke 2014] Linke, D.; Lehnert, N.; Nimtz, M.; Berger, R.G. An alcohol oxidase of Phanerochaete chrysosporium with a distinct glycerol oxidase activity (2014), Enzyme Microb. Technol., 61-62, 7-12.
[Virk 2013] Virk, S.; Baruah, V.; Goswami, P. Giant vesicles as encapsulating matrix for stabilizing alcohol oxidase and as container for coupled enzymatic reactions (2013), Artif. Cells Nanomed. Biotechnol., 41, 255-258.
[Martin 2020] Martin, C.; Trajkovic, M.; Fraaije, M.W. Production of hydroxy acids selective double oxidation of diols by flavoprotein alcohol oxidase (2020), Angew. Chem. Int. Ed. Engl., 59, 4869-4872 .
[Tjallinks 2021] Tjallinks, G.; Martin, C.; Fraaije, M. Enantioselective oxidation of secondary alcohols by the flavoprotein alcohol oxidase from Phanerochaete chrysosporium (2021), Arch. Biochem. Biophys., 704, 108888 .
[Nguyen 2018] Nguyen, Q.T.; Romero, E.; Dijkman, W.P.; de Vasconcellos, S.P.; Binda, C.; Mattevi, A.; Fraaije, M.W. Structure-based engineering of Phanerochaete chrysosporium alcohol oxidase for enhanced oxidative power toward glycerol (2018), Biochemistry, 57, 6209-6218 .
[Khan 2017] Khan, M.W.; Murali, A. Modeling of alcohol oxidase enzyme of Candida boidinii and in silico analysis of competitive binding of proton ionophores and FAD with enzyme (2017), Mol. Biosyst., 13, 1754-1769 .